Biomarker-pathway-target network diagram of IPE anti-RA
Investigating the Mechanism of Action of Ipomoea pes-caprae in the Treatment of Rheumatoid Arthritis Based on Serum Metabolomics and Network Pharmacology. Fangfei Zhong, et al. Mar Drugs. 2025 Mar;23(3). PMC11944037, F11

Biomarker-pathway-target network diagram of IPE anti-RA. Green triangles represent biomarkers, orange squares represent pathways, and purple circles represent targets

Text mining of the figure suggests these Homo sapiens genes: TPI1, BST1, RHOA, LCN2, PNP, MAPK8, PTGS2, SRC, AKT1, MAPK14, TYMP, NOS3, ALB, DHFR, HSP90AA1, MAPK10
